1-O-octadecyl-sn-glycero-3-phosphocholine (cpd40559) in ModelSEED biochemistry

formula C26H56NO6P, charge 0; SMILES CCCCCCCCCCCCCCCCCCOC[C@@H](O)COP(=O)([O-])OCC[N+](C)(C)C; InChIKey XKBJVQHMEXMFDZ-AREMUKBSSA-N

Synonyms: (2R)-2-hydroxy-3-(octadecyloxy)propyl 2-(trimethylazaniumyl)ethyl phosphate; 1-O-Octadecylglycerol-3-phosphatidylcholine; 1-octadecyl-sn-glycero-3-phosphocholine; 1-stearyl-GPC; 1-stearyl-GPC (O-18:0); GPC(O-18:0); GPC(O-18:0/0:0); LPC (O-18:0)

ChEBI 75216

Formed in:
- H2O + 1-O-octadecyl-2-acetyl-sn-glycero-3-phosphocholine => Acetate + H+ + 1-O-octadecyl-sn-glycero-3-phosphocholine (rxn51338)
Consumed in:
- Acetyl-CoA + 1-O-octadecyl-sn-glycero-3-phosphocholine <=> CoA + 1-O-octadecyl-2-acetyl-sn-glycero-3-phosphocholine (rxn50705)
- Arachidonyl-CoA + 1-O-octadecyl-sn-glycero-3-phosphocholine <=> CoA + 1-O-octadecyl-2-(5Z,8Z,11Z,14Z)-eicosatetraenoyl-sn-glycero-3-phosphocholine (rxn50717)
- Palmitoyl-CoA + 1-O-octadecyl-sn-glycero-3-phosphocholine <=> CoA + 1-O-octadecyl-2-hexadecanoyl-sn-glycero-3-phosphocholine (rxn50731)
- H2O + 1-O-octadecyl-sn-glycero-3-phosphocholine => H+ + Phosphocholine + 1-O-octadecyl-sn-glycerol (rxn51088)